Curated chemical-gene interactions, Comparative Toxicogenomics Database
Organism: Danio rerio

Effects on cell and tissue processes:
- [azo rubin S affects carboxylic acid metabolic process] which results in decreased abundance of the compound, in Embryo, Nonmammalian (PMID 35146542)
- [azo rubin S affects carboxylic acid metabolic process] which results in increased abundance of the compound, in Embryo, Nonmammalian (PMID 35146542)

Compound: cyclohexanecarboxylic acid (MeSH C044895)
